Genome-scale metabolic model of Staphylococcus epidermidis ATCC 12228 (BioModels MODEL2012220002): sep00780
Organism: Staphylococcus epidermidis ATCC 12228
31 reactions and 15 genes.

1. 3-hydroxyacyl-[acyl-carrier-protein] dehydratase (n-C16:0), EC 2.3.1.-, 2.3.1.85, 2.3.1.86, 4.2.1.59, 4.2.1.61
   R-3-hydroxypalmitoyl-[acyl-carrier protein] => H2O + Trans-Hexadec-2-enoyl-[acyl-carrier protein]  (cytosol)
   Genes: NP_765252.1

2. 3-hydroxyacyl-[acyl-carrier-protein] dehydratase (n-C18:0), EC 2.3.1.-, 4.2.1.-, 4.2.1.61
   (R)-3-Hydroxyoctadecanoyl-[acyl-carrier protein] + H+ => H2O + Trans-octadec-2-enoyl-[acyl-carrier protein]  (cytosol)
   Genes: NP_765252.1

3. 3-oxoacyl-[acyl-carrier-protein] reductase (n-C10:0), EC 1.1.1.100, 2.3.1.-, 2.3.1.85, 2.3.1.86
   3-Oxodecanoyl-[acyl-carrier protein] + H+ + NADPH <=> (R)-3-Hydroxydecanoyl-[acyl-carrier protein] + NADP+  (cytosol)
   Genes: NP_763715.1 or NP_763879.1 or NP_764512.1

4. 3-hydroxyacyl-[acyl-carrier-protein] dehydratase (n-C10:0), EC 2.3.1.-, 2.3.1.85, 2.3.1.86, 4.2.1.58, 4.2.1.59, 4.2.1.60, 4.2.1.61
   (R)-3-Hydroxydecanoyl-[acyl-carrier protein] + 2 H+ => H2O + Trans-Dec-2-enoyl-[acyl-carrier protein]  (cytosol)
   Genes: NP_765252.1

5. 3-oxoacyl-[acyl-carrier-protein] reductase (n-C12:0), EC 1.1.1.100, 2.3.1.-, 2.3.1.85, 2.3.1.86
   3-Oxododecanoyl-[acyl-carrier protein] + NADPH <=> (R)-3-Hydroxydodecanoyl-[acyl-carrier protein] + NADP+  (cytosol)
   Genes: NP_763715.1 or NP_763879.1 or NP_764512.1

6. 3-hydroxyacyl-[acyl-carrier-protein] dehydratase (n-C12:0), EC 2.3.1.-, 2.3.1.85, 2.3.1.86, 4.2.1.58, 4.2.1.59, 4.2.1.60, 4.2.1.61
   (R)-3-Hydroxydodecanoyl-[acyl-carrier protein] + H+ => H2O + Trans-Dodec-2-enoyl-[acyl-carrier protein]  (cytosol)
   Genes: NP_765252.1

7. 3-oxoacyl-[acyl-carrier-protein] reductase (n-C16:1), EC 1.1.1.100
   3-oxo-cis-palm-9-eoyl-[acyl-carrier protein] + H+ + NADPH => (R)-3-hydroxy-cis-palm-9-eoyl-[acyl-carrier protein] + NADP+  (cytosol)
   Genes: NP_763715.1 or NP_763879.1 or NP_764512.1

8. 3-hydroxyacyl-[acyl-carrier-protein] dehydratase (n-C16:1), EC 4.2.1.61
   (R)-3-hydroxy-cis-palm-9-eoyl-[acyl-carrier protein] => H2O + Trans-3-cis-9-palmitoleoyl-[acyl-carrier protein]  (cytosol)
   Genes: NP_765252.1

9. 3-oxoacyl-[acyl-carrier-protein] reductase (n-C18:1), EC 1.1.1.100
   3-oxo-cis-vacc-11-enoyl-[acyl-carrier protein] + H+ + NADPH => (R)-3-hydroxy-cis-vacc-11-enoyl-[acyl-carrier protein] + NADP+  (cytosol)
   Genes: NP_763715.1 or NP_763879.1 or NP_764512.1

10. 3-hydroxyacyl-[acyl-carrier-protein] dehydratase (n-C18:1), EC 4.2.1.61
   (R)-3-hydroxy-cis-vacc-11-enoyl-[acyl-carrier protein] => H2O + Trans-3-cis-11-vacceoyl-[acyl-carrier protein]  (cytosol)
   Genes: NP_765252.1

11. 3-oxoacyl-[acyl-carrier-protein] reductase (n-C6:0), EC 1.1.1.100, 2.3.1.-, 2.3.1.85, 2.3.1.86
   3-Oxohexanoyl-[acyl-carrier protein] + 582 H+ + NADPH <=> (R)-3-Hydroxyhexanoyl-[acyl-carrier protein] + NADP+  (cytosol)
   Genes: NP_763715.1 or NP_763879.1 or NP_764512.1

12. 3-hydroxyacyl-[acyl-carrier-protein] dehydratase (n-C6:0), EC 2.3.1.-, 2.3.1.85, 2.3.1.86, 4.2.1.58, 4.2.1.59
   (R)-3-Hydroxyhexanoyl-[acyl-carrier protein] => H2O + Trans-Hex-2-enoyl-[acyl-carrier protein] + 582 H+  (cytosol)
   Genes: NP_765252.1

13. 3-oxoacyl-[acyl-carrier-protein] reductase (n-C8:0), EC 1.1.1.100, 2.3.1.-, 2.3.1.85, 2.3.1.86
   3-Oxooctanoyl-[acyl-carrier protein] + H+ + NADPH <=> (R)-3-Hydroxyoctanoyl-[acyl-carrier protein] + NADP+  (cytosol)
   Genes: NP_763715.1 or NP_763879.1 or NP_764512.1

14. 3-hydroxyacyl-[acyl-carrier-protein] dehydratase (n-C8:0), EC 2.3.1.-, 2.3.1.85, 2.3.1.86, 4.2.1.58, 4.2.1.59, 4.2.1.61
   (R)-3-Hydroxyoctanoyl-[acyl-carrier protein] => H2O + Trans-Oct-2-enoyl-[acyl-carrier protein]  (cytosol)
   Genes: NP_765252.1

15. B-ketoacyl synthetase (octadecanoate), EC 2.3.1.41
   Acetyl-CoA + 23 H+ + 8 Malonyl-CoA + 16 NADPH => 8 CO2 + 9 CoA + 7 H2O + 16 NADP+ + Octadecanoate (n-C18:0)  (cytosol)
   Genes: (NP_763879.1 and NP_764267.1) or (NP_764232.1 and NP_764233.1) or (NP_763879.1 and NP_765252.1 and NP_863215.1)

16. Beta-ketoacyl-ACP synthase (2), EC 2.3.1.180
   Acetyl-CoA + 2 H+ + Malonyl-[acyl-carrier protein] => Acetoacetyl-ACP + CO2 + CoA  (cytosol)
   Genes: NP_764232.1 and NP_764233.1

17. 3-oxoacyl-[acyl-carrier-protein] reductase (n-C4:0), EC 1.1.1.100
   Acetoacetyl-ACP + 580 H+ + NADPH <=> (3R)-3-Hydroxyacyl-[acyl-carrier protein] + NADP+  (cytosol)
   Genes: NP_763715.1 or NP_763879.1 or NP_764512.1

18. 3-hydroxyacyl-[acyl-carrier-protein] dehydratase (n-C4:0), EC 4.2.1.58
   (3R)-3-Hydroxyacyl-[acyl-carrier protein] => But-2-enoyl-[acyl-carrier protein] + H2O  (cytosol)
   Genes: NP_765252.1

19. 3-hydroxy-myristoyl-ACP synthesis
   Dodecanoyl-ACP (n-C12:0ACP) + Malonyl-[acyl-carrier protein] + NADPH => (R)-3-Hydroxytetradecanoyl-[acyl-carrier protein] + Acyl carrier protein + CO2 + NADP+  (cytosol)
   Genes: (NP_764232.1 and NP_764233.1 and NP_764461.1) or (NP_764232.1 and NP_764233.1 and NP_765587.1) or (NP_764232.1 and NP_764233.1 and NP_765780.1)

20. 3-hydroxyacyl-[acyl-carrier-protein] dehydratase (n-C14:0), EC 2.3.1.-, 2.3.1.85, 2.3.1.86, 4.2.1.59, 4.2.1.61
   (R)-3-Hydroxytetradecanoyl-[acyl-carrier protein] + 582 H+ => H2O + Trans-Tetradec-2-enoyl-[acyl-carrier protein]  (cytosol)
   Genes: NP_765252.1

21. B-ketoacyl synthetase (n-C18:1)
   Acetyl-CoA + 22 H+ + 8 Malonyl-CoA + 15 NADPH => 8 CO2 + 9 CoA + 7 H2O + 15 NADP+ + Octadecenoate (n-C18:1)  (cytosol)
   Genes: (NP_763879.1 and NP_764267.1) or (NP_764232.1 and NP_764233.1) or (NP_763879.1 and NP_765252.1 and NP_863215.1)

22. B-ketoacyl synthetase (n-C14:0), EC 2.3.1.41
   Acetyl-CoA + 17 H+ + 6 Malonyl-CoA + 12 NADPH => 6 CO2 + 7 CoA + 5 H2O + 12 NADP+ + Tetradecanoate (n-C14:0)  (cytosol)
   Genes: (NP_763879.1 and NP_764267.1) or (NP_764232.1 and NP_764233.1) or (NP_763879.1 and NP_765252.1 and NP_863215.1)

23. B-ketoacyl synthetase (n-C16:1)
   Acetyl-CoA + 19 H+ + 7 Malonyl-CoA + 13 NADPH => 7 CO2 + 8 CoA + 6 H2O + Hexadecenoate (n-C16:1) + 13 NADP+  (cytosol)
   Genes: (NP_763879.1 and NP_764267.1) or (NP_764232.1 and NP_764233.1) or (NP_763879.1 and NP_765252.1 and NP_863215.1)

24. B-ketoacyl synthetase (palmitate, n-C16:0), EC 2.3.1.41, 2.3.1.85
   Acetyl-CoA + 20 H+ + 7 Malonyl-CoA + 14 NADPH => 7 CO2 + 8 CoA + 6 H2O + Hexadecanoate (n-C16:0) + 14 NADP+  (cytosol)
   Genes: (NP_763879.1 and NP_764267.1) or (NP_764232.1 and NP_764233.1) or (NP_763879.1 and NP_765252.1 and NP_863215.1)

25. Malonyl-ACP decarboxylase, EC 2.3.1.-, 4.1.1.87
   Malonyl-[acyl-carrier protein] => Acetyl-ACP + CO2  (cytosol)
   Genes: NP_764233.1

26. Beta-ketoacyl-ACP synthase, EC 2.3.1.-, 2.3.1.179, 2.3.1.180, 2.3.1.41, 2.3.1.85, 2.3.1.86
   Acetyl-ACP + 2 H+ + Malonyl-[acyl-carrier protein] => Acyl carrier protein + Acetoacetyl-ACP + CO2  (cytosol)
   Genes: NP_764232.1 and NP_764233.1

27. 6-carboxyhexanoate-CoA ligase, EC 6.2.1.14
   Pimelate + ATP + CoA => Diphosphate + AMP + Pimeloyl-CoA  (cytosol)
   Genes: NP_763737.1

28. 8-amino-7-oxononanoate synthase, EC 2.3.1.47
   Pimeloyl-CoA + L-Alanine + H+ => 8-Amino-7-oxononanoate + CO2 + CoA  (cytosol)
   Genes: NP_763736.1

29. Adenosylmethionine-8-amino-7-oxononanoate transaminase, EC 2.6.1.62
   8-Amino-7-oxononanoate + S-Adenosyl-L-methionine <=> S-Adenosyl-4-methylthio-2-oxobutanoate + 7,8-Diaminononanoate  (cytosol)
   Genes: NP_763735.1

30. Dethiobiotin synthase, EC 6.3.3.3
   7,8-Diaminononanoate + ATP + CO2 => ADP + Dethiobiotin + 3 H+ + Phosphate  (cytosol)
   Genes: NP_763734.1

31. 3-Oxo-glutaryl-[ACP] methyl ester dehydratase, EC 4.2.1.59
   3-Hydroxyglutaryl-[acyl-carrier protein] methyl ester => Enoylglutaryl-[acyl-carrier protein] methyl ester + H2O  (cytosol)
   Genes: NP_765252.1

Genes: NP_765252.1, NP_763715.1, NP_763879.1, NP_764512.1, NP_764267.1, NP_764232.1, NP_764233.1, NP_863215.1, NP_764461.1, NP_765587.1, NP_765780.1, NP_763734.1, NP_763735.1, NP_763736.1, NP_763737.1